MNXR206496: reaction in the MetaNetX namespace

Reaction: alpha-D-Ribose 5-phosphate (MNXM1560737) + ATP (MNXM3) = H(+) (MNXM1) + ADP (MNXM40333) + alpha-D-ribose 1,5-bisphosphate (MNXM740983)
Mass and charge balanced.
Compounds:
- alpha-D-Ribose 5-phosphate (MNXM1560737; vmhM:r5p), C5H9O8P, charge -2, SMILES O=P([O-])([O-])OC[C@@H]1O[C@@H](O)[C@@H](O)[C@H]1O
- ATP (MNXM3; chebi:30616), C10H12N5O13P3, charge -4, SMILES NC1=NC=NC2=C1N=CN2[C@@H]1O[C@H](COP(=O)([O-])OP(=O)([O-])OP(=O)([O-])[O-])[C@@H](O)[C@H]1O
- H(+) (MNXM1; mnx:PROTON), H, charge 1, SMILES [H+]
- ADP (MNXM40333; chebi:456216), C10H12N5O10P2, charge -3, SMILES NC1=NC=NC2=C1N=CN2[C@@H]1O[C@H](COP(=O)([O-])OP(=O)([O-])[O-])[C@@H](O)[C@H]1O
- alpha-D-ribose 1,5-bisphosphate (MNXM740983; chebi:68688), C5H8O11P2, charge -4, SMILES O=P([O-])([O-])OC[C@H]1O[C@H](OP(=O)([O-])[O-])[C@H](O)[C@@H]1O

The same reaction in each source database:
- VMH R5PPT: ATP + alpha-D-Ribose 5-phosphate => h + ADP + D-Ribose 1,5-bisphosphate
